MNXR184193: deacetoxyvindoline 4-hydroxylase

Reaction: 2-oxoglutarate (MNXM1368744) + O2 (MNXM735438) + vindolidine (MNXM818420) = CO2 (MNXM13) + succinate (MNXM25) + deacetylvindorosine (MNXM818421)
Mass and charge balanced.
Compounds:
- 2-oxoglutarate (MNXM1368744; chebi:16810), C5H4O5, charge -2, SMILES O=C([O-])CCC(=O)C(=O)[O-]
- O2 (MNXM735438; chebi:15379), O2, charge 0, SMILES O=O
- vindolidine (MNXM818420; metacycM:CPD-19897), C22H29N2O3, charge 1, SMILES CC[C@]12C=CC[NH+]3CC[C@@]4(C5=C(C=CC=C5)N(C)C4[C@@](O)(C(=O)OC)C1)[C@@H]32
- CO2 (MNXM13; chebi:16526), CO2, charge 0, SMILES O=C=O
- succinate (MNXM25; chebi:30031), C4H4O4, charge -2, SMILES O=C([O-])CCC(=O)[O-]
- deacetylvindorosine (MNXM818421; metacycM:CPD-19899), C22H29N2O4, charge 1, SMILES CC[C@]12C=CC[NH+]3CC[C@@]4(C5=C(C=CC=C5)N(C)C4[C@@](O)(C(=O)OC)[C@@H]1O)[C@@H]32
EC numbers: 1.14.11.20 (deacetoxyvindoline 4-hydroxylase)

The same reaction in each source database:
- MetaCyc RXN-18623: vindolidine + 2-oxoglutarate + dioxygen => deacetylvindorosine + succinate + CO2
- ModelSEED rxn41690: O2 + 2-Oxoglutarate + desacetoxyvindorosine = CO2 + Succinate + deacetylvindorosine
